G630016D24Rik: innate immunity interactions
Curated in InnateDB. Organism: Mus musculus.

- Stat4 interacts with G630016D24Rik (transcriptional regulation; G630016D24Rik dna). chromatin immunoprecipitation array, CD4-positive helper T cell, PMID 19710469